MNXR96564: Phosphatidate cytidylyltransferase (C16:0, C16:0)

Reaction: CTP (MNXM1103718) + Phosphatidic acid (homo sapiens, C16:0, C16:0) (MNXM146428) = diphosphate (MNXM11) + CDP diacylglycerol (homo sapiens, C16:0, C16:0) (MNXM148140)
Not balanced or not checked.
Compounds:
- CTP (MNXM1103718; chebi:37563), C9H12N3O14P3, charge -4, SMILES NC1=NC(=O)N([C@@H]2O[C@H](COP(=O)([O-])OP(=O)([O-])OP(=O)([O-])[O-])[C@@H](O)[C@H]2O)C=C1
- Phosphatidic acid (homo sapiens, C16:0, C16:0) (MNXM146428; biggM:pa_hs_16_0_16_0)
- diphosphate (MNXM11; chebi:33019), HO7P2, charge -3, SMILES [H]OP(=O)([O-])OP(=O)([O-])[O-]
- CDP diacylglycerol (homo sapiens, C16:0, C16:0) (MNXM148140; biggM:cdpdag_hs_16_0_16_0)

The same reaction in each source database:
- BiGG CDS_16_0_16_0 (Phosphatidate cytidylyltransferase (C16:0, C16:0)): Diphosphate + CDP diacylglycerol (homo sapiens, C16:0, C16:0) = CTP C9H12N3O14P3 + H+ + Phosphatidic acid (homo sapiens, C16:0, C16:0)
